Adam19 (MGI:MGI:105377)
Organism: Mus musculus
Type: Gene Ontology causal activity model

Annotated activities:
- Adam19 acts causally upstream of or within membrane protein ectodomain proteolysis (occurs in fibroblast; input PR:000044838) [direct assay, mutant phenotype: PMID 11116142]
- Adam19 acts causally upstream of or within membrane protein ectodomain proteolysis (occurs in fibroblast; input PR:000044823) [direct assay, mutant phenotype: PMID 11116142]
- Adam19 acts causally upstream of or within heart development (results in development of endocardial cushion) [mutant phenotype: PMID 14975714]
- Adam19 acts causally upstream of or within membrane protein ectodomain proteolysis (occurs in fibroblast) [mutant phenotype: PMID 14975714]
- Adam19 acts causally upstream of or within heart development (results in development of heart valve) [mutant phenotype: PMID 14673146]
- Adam19 acts causally upstream of or within heart development (results in development of arterial system) [mutant phenotype: PMID 14673146]
- Adam19 acts causally upstream of or within heart development (results in development of heart) [mutant phenotype: PMID 14673146]
- Adam19 acts causally upstream of or within heart development (results in development of interventricular septum membranous part) [mutant phenotype: PMID 14673146]
Other statements:
- Adam19 (located in Golgi apparatus (part of fibroblast)) [direct assay: PMID 11116142]
- Adam19 (located in not external side of plasma membrane (part of fibroblast)) [direct assay: PMID 11116142]